Target: SLC2A4RG
Organism: Homo sapiens
Identifier: Q9NR83
Protein name: SLC2A4 regulator

Regulation collected from pathway and interaction resources:
1. MYC (Myc proto-oncogene protein) activates SLC2A4RG [SPIKE; PMID 17093053]
2. Signalling regulators without a cited paper, each activates SLC2A4RG: PRKAB1 [Wang]

Intercellular roles and location: intracellular